AraQ regulon
Bifidobacterium animalis subsp. lactis AD011, RegPrecise 3

Biological process: Central carbohydrate metabolism; Arabinose utilization; Arabinose oligosaccharide utilization
Regulator family: LacI
Regulator locus tag: BLA_0050
Regulog: AraQ - Bifidobacteriaceae
Regulator type: Transcription factor
Size: 5 genes in 3 operons
Method: comparative genomics reconstruction; positions are relative to the first gene's start codon

Regulated operons:
Operon pyk
  Site: GGTTGTGAGCGCTCACAGAC at -380 (score 6)
  pyk (BLA_1494): Pyruvate kinase (EC 2.7.1.40)
Operon eno
  Site: TCGTGGGAGCGCTCACATTT at -104 (score 5.2)
  eno (BLA_1030): Enolase (EC 4.2.1.11)
Operon araB-araD-araA
  Sites: TCATGTTACCGCTCACAAGA at -213 (score 5); TTGTGTGAGCGCTAACATAT at -70 (score 5.9)
  araB (BLA_0056): Ribulokinase (EC 2.7.1.16)
  araD (BLA_0057): L-ribulose-5-phosphate 4-epimerase (EC 5.1.3.4)
  araA (BLA_0058): L-arabinose isomerase (EC 5.3.1.4)
